Ortholog: cytosolic arginine sensor for mTORC1 subunit 2
KEGG ortholog K23081
Symbol: CASTOR2

## Pathways
mTOR signaling pathway (map04150)

## Genes in model organisms
Homo sapiens (human): CASTOR2
Mus musculus (house mouse): Castor2
Rattus norvegicus (rat): Castor2
Danio rerio (zebrafish): castor2

## References
Chantranupong L et al. The CASTOR Proteins Are Arginine Sensors for the mTORC1 Pathway. Cell 165:153-164 (2016) doi:10.1016/j.cell.2016.02.035
